Rasd2 (MGI:MGI:1922391)
GO-CAM causal activity model. Organism: Mus musculus.

Annotated activities:
- Rasd2 has GTP binding [sequence orthology: GO_REF:0000008]
- Rasd2 acts causally upstream of or within locomotory behavior [mutant phenotype: PMID 15199135]